Enzyme: wax-ester hydrolase
EC 3.1.1.50
Class: Hydrolases > Acting on ester bonds > Carboxylic-ester hydrolases
Systematic name: wax-ester acylhydrolase
Also called: jojoba wax esterase; WEH

[Reaction]
- a wax ester + H2O = a long-chain alcohol + a long-chain carboxylate

[Reactions in KEGG]
- Wax ester + H2O <=> Long-chain alcohol + Long-chain carboxylate (R02042)

[Substrates]
- wax ester; H2O

[Products]
- long-chain alcohol; long-chain carboxylate

[Pathways]
- Cutin, suberine and wax biosynthesis (map00073)

[Comment]
- Also acts on long-chain acylglycerol, but not diacyl- or triacylglycerols.

[History]
- EC 3.1.1.50 created 1984

[References]
- Huang AH et al. Development and properties of a wax ester hydrolase in the cotyledons of jojoba seedlings. Plant Physiol 61:339-41 (1978) PMID:16660288
- Moreau RA and Huang AHC. Enzymes of wax ester catabolism in jojoba. Methods Enzymol 71:804-813 (1981)
